A biochemical reaction

Equation
ATP + Guanylylpyridinol <=> Guanylylpyridinol adenylate + Diphosphate

Compounds
* ATP (C00002, C10H16N5O13P3)
* Diphosphate (C00013, H4P2O7)
* Guanylylpyridinol (C23057)
* Guanylylpyridinol adenylate (C23058, C29H35N11O17P2)

This reaction is ATP:[4-(5'-guanylyloxy)-6-hydroxy-3,5-dimethylpyridin-2-yl]acetate adenylyltransferase.
KEGG reaction R13520

Enzymes
* guanylylpyridinol adenylase (EC 2.7.7.110)
